Curated chemical-gene interactions, Comparative Toxicogenomics Database
Organism: Setaria cervi

The compound results in decreased expression of protein:
- BM4259, BMA-ENOL-1.2, BMA-HSP-17, BMA-PFN-1, BMA-PGK-1 (PMID 26965172)

The compound results in decreased activity of protein:
- BMA-GSR-1, BMA-GST-1, BMA-TRXR-1 (PMID 26965172)

The compound results in increased expression of protein:
- BMA-CRT-1 (PMID 26965172)

Effects on cell and tissue processes:
- the compound results in increased calcium-dependent cysteine-type endopeptidase activity, in Tissues, Cytosol (PMID 26965172)
- the compound results in increased calcium-dependent cysteine-type endopeptidase activity, in Tissues, Mitochondria (PMID 26965172)
- [the compound results in increased calcium-dependent cysteine-type endopeptidase activity] which results in increased positive regulation of proteolysis, in Tissues, Cytosol (PMID 26965172)
- [the compound results in increased calcium-dependent cysteine-type endopeptidase activity] which results in increased positive regulation of proteolysis, in Tissues, Mitochondria (PMID 26965172)
- the compound affects glutathione metabolic process (PMID 26965172)
- [the compound affects glutathione metabolic process] which results in decreased abundance of Glutathione (PMID 26965172)
- the compound results in increased lipid oxidation, in Tissues (PMID 26965172)
- [the compound results in increased lipid oxidation] which results in increased abundance of Malondialdehyde, in Tissues (PMID 26965172)
- the compound results in decreased positive regulation of locomotion involved in locomotory behavior (PMID 26965172)
- the compound results in decreased positive regulation of NAD(P)H oxidase activity (PMID 26965172)
- the compound results in decreased positive regulation of protein tyrosine phosphatase activity (PMID 26965172)
- the compound results in increased positive regulation of reactive oxygen species biosynthetic process, in Tissues (PMID 26965172)
- the compound results in increased protein oxidation, in Tissues (PMID 26965172)

Compound: oxophenylarsine (MeSH C029341)
